G0S2: pathway-derived functional interactions
Reactome functional interaction network. Organism: Homo sapiens.

- G0S2 is acted on by [expression control] EP300, MEF2A.